Immunopathology in asthma
Early-life viral infections and asthma: new cells and ideas. Jie Lan, et al. Curr Opin Pediatr. 2025 Dec;37(6). PMC12594164, F1

Immunopathology in asthma. Asthma can be driven by multiple immune pathways, with the canonical Th2-driven pathway shown on the left. The Th17–neutrophil axis on the right can also drive asthma. ILC2- innate lymphoid cell type 2. TRM, tissue resident memory cell

Possible Homo sapiens genes, matched automatically to the figure's text: TSLP, IL33, IL13, IL4, IGHE, IL17A, IL5
